Organism: Homo sapiens
Source: DisGeNet, disease

Members (3):
1. ATP1A1, CTNNB1, KCNJ5

Category: Adrenal Cortical Adenoma